Regulon: SMb20667 regulon
Organism: Sinorhizobium meliloti 1021
Source: RegPrecise 3
Regulator type: Transcription factor
Size: 5 genes in 2 operons
Method: comparative genomics reconstruction; positions are relative to the first gene's start codon
Biological process: Sugar utilization
Regulator family: LacI
Regulator locus tag: SMb20667
Regulog: SMb20667 - Rhizobiales

Regulated operons:
Operon ygbJ-ygbM-ygbK
  Sites: TTTTGGCAGCGCTACCAATT at -81 (score 6.5); GGTTGGCAGCGCTGCCAAAG at -59 (score 6.5)
  ygbJ (SMb20668): 3-hydroxyacid dehydrogenase/reductase
  ygbM (SMb20669): Hydroxypyruvate isomerase (EC 5.3.1.22)
  ygbK (SMb20670): Uncharacterized protein conserved in bacteria
Operon SMb20667-ygbL
  Sites: CTTTGGCAGCGCTGCCAACC at -103 (score 6.5); AATTGGTAGCGCTGCCAAAA at -81 (score 6.5)
  SMb20667: Putative transcriptional regulator SMb20667, LacI family
  ygbL (SMb20666): Ribulose-5-phosphate 4-epimerase and related epimerases and aldolases
